# glycosyldiradylglycerols

SwissLipids class SLM:000782282.
Parent class: Glycerolipids
Formula: C9H15O7R3
SMILES: C1(O)C(C*)OC(C(C1O)O)OCC(CO*)O*
ChEBI: CHEBI:166904
Lipid structures in the class: 4